Complex: EGO complex
Organism: Saccharomyces cerevisiae S288C
Source: CYC2008 curated catalogue

Subunits:
GTR2
MEH1
SLM4

Method: Affinity Capture-Western,Two-hybrid
References: PMID 15989961